TPP regulon
Geobacter sulfurreducens PCA, RegPrecise 3

Biological process: Thiamine biosynthesis
Effector: Thiamine pyrophosphate
Regulator family: RF00059
Regulog: TPP - Desulfuromonadales
Regulator type: RNA regulatory element
Size: 6 genes in 2 operons
Method: comparative genomics reconstruction; positions are relative to the first gene's start codon

Regulated operons:
- thiS-thiG-thiE-COG1242. Element: ATCGAACCGCTAGGG... at -227 (score 60). Genes: thiS (GSU0589): Thiamine biosynthesis protein ThiS; thiG (GSU0588): Thiazole synthase; thiE (GSU0587): Thiamine monophosphate synthase; COG1242 (GSU0586): Predicted Fe-S oxidoreductase.
- thiED-thiC. Element: CATAGTCTGCTGGGG... at -169 (score 86.3). Genes: thiED (GSU0605): Thiamin-phosphate pyrophosphorylase (EC 2.5.1.3) / Phosphomethylpyrimidine kinase (EC 2.7.4.7); thiC (GSU0604): Thiamin biosynthesis protein ThiC.
